L-ascorbate biosynthesis II (plants, L-gulose pathway)

Organisms with evidence: Oryza sativa, Arabidopsis thaliana, Oryza sativa, Solanum tuberosum
Source: PlantCyc 17.0

Reaction steps:
1. GDP-α-D-mannose => GDP-β-L-gulose (EC 5.1.3.18; RXN-7771)
   enzyme: GDP-D-mannose-5"-epimerase [Arabidopsis thaliana], encoded by AT5G28840; evidence: PMID 11752432, 12954627, 16366586. Note: GDP-D-mannose-3",5"-epimerase has been purified from Arabidopsis cell culture. The GDP-D-mannose 3",5"-epimerase isolated from Arabidopsis thaliana is a homodimeric enzyme which catalyzes the reversible epimerization of GDP-D-mannose to GDP-L-galactose, a step preceding the committed step of ascorbate biosynthesis. The gene encoding this protein has been isolated and heterologously expressed in E. coli. The recombinant protein interacts with the bacterial Hsp70 chaperone, DnaK. This result corroborates the earlier observation that the native protein purified from Arabidopsis cell suspensions co-purifies with a 70 kDa chaperone (encoded by gene AT3G09440). It has been suggested that this protein interaction with the chaperone might be a requirement for full activity. In depth study of the reaction catalyzed by the enzyme showed that at least two distinct epimerization products were obtained: GDP-L-galactose and GDP-L-gulose. Using the purified recombinant enzyme the ratio of GDP-D-mannose:GDP-L-galactose:GDP-L-gulose was 1:0.4:0.2 at equilibrium. This ratio became 1:0.4:1.1 when the crude recombinant enzyme was used. The protein has recently been crystallized.
   enzyme: GDP-D-mannose-3",5"-epimerase [Oryza sativa], encoded by GME; activated by NAD+, NADP+; inhibited by GDP; evidence: PMID 16413588. Note: The rice gene GME encodes a polypeptide containing NAD-binding motifs of genes from the epimerase/dehydratase family: GxxGxxG and YxxxK. The gene was expressed in E. coli and demonstrated to encode for a protein with GDP-D-mannose 3",5"-epimerase activity. The purified protein catalyzes the conversion of GDP-D-mannose into two distinct products: GDP-L-gulose and GDP-L-galactose. The equilibrium ratios of GDP-D-mannose, GDP-L-galactose and GDP-L-gulose are approximately 75%, 25% and 5%, respectively. This enzyme is assumed to be involved in ascorbate biosynthesis although genetic evidence remains to be obtained to confirm the assertion. The maximum activity of the enzyme was observed at pH 7.5-8.0 in the absence of NAD+. The optimal pH shifted to 8.0-8.5 when NAD+ was present. Similarly, the optimal temperature shifted from 20ºC to 25ºC in the absence and presence of NAD+, respectively.
2. GDP-β-L-gulose + phosphate => H+ + β-L-gulose 1-phosphate + GDP (EC 2.7.7; RXN4FS-8)
   no enzyme is linked to this step in the database
3. β-L-gulose 1-phosphate + H2O => L-gulopyranose + phosphate (EC 3.1.3; RXN4FS-9)
   no enzyme is linked to this step in the database
4. L-gulopyranose + NAD+ => L-gulono-1,4-lactone + NADH + H+ (EC 1.1.1; RXN4FS-10)
   no enzyme is linked to this step in the database
5. L-gulono-1,4-lactone + 2 oxidized c-type cytochrome => L-ascorbate + 2 reduced c-type cytochrome + 3 H+ (EC 1.3.2; RXN-14395)
   no enzyme is linked to this step in the database

Genes (2): AT5G28840, GME

Identifier: PWY4FS-11
Pathway class: Ascorbate Biosynthesis
Expected taxonomic range: Viridiplantae
References: PMID 12954627, 9620799, 17485667, 17950389, 18824398, 17462988, 17877701, 12047629

Summary:
Ascorbate (vitamin C) is an important antioxidant and an enzyme cofactor. Higher plants and higher animals (but not humans) can synthesize ascorbate. Plants provide the major dietary vitamin C source for humans. The plant ascorbate biosynthesis pathways have only been recently proposed. They differ from what was found in mammals. About the different routes of ascorbate biosynthesis in plants: The existence of alternative routes in plants and the contribution of each route to ascorbate biosynthesis in vivo have been under debate. Wheeler et al originally proposed a so called linear L-galactose pathway (see L-ascorbate biosynthesis I (plants, L-galactose pathway)) that will require PMI (phosphomannose isomerase), PMM (phosphomannomutase) and VTC1 (GDP-D-mannose pyrophosphorylase) among the others [PMID 9620799]. The failure of detecting PMI activity in many plants in the past has prompted the search for alternative routes and the subsequent proposal of the L-gulose pathway (depicted here) [PMID 12954627], VTC2 cycle (see VTC2 cycle) [PMID 17485667], and extended VTC2 cycle (see extended VTC2 cycle) [PMID 17950389]. However, the recent detection of PMI activity in Arabidopsis, the lower ascorbate contents observed in a PMI silencing line of tobacco, and conversely the higher ascorbate contents obtained in a PMI over-expressing line, and the lower ascorbate levels in the Arabidopsis VTC1 mutants all argue in favor of the linear L-galactose pathway (reviewed in [PMID 18824398]). Another controversial is on VTC2/VTC5. Two activities of VTC2 have been reported, GDP-L-galactose phosphorylase and GDP-L-galactose: hexose-1-P guanylyltransferase. One study suggested the major activity of VTC2 being the guanylyltransferase activity [PMID 17485667], whereas another study suggested phosphorylase being the major activity of VTC2 [PMID 17462988]. The guanylyltransferase activity is critical for the VTC2 cycle and the extended VTC2 cycle. Nonetheless, both activities lead to the formation of L-galactose-1-P, an intermediate in the L-galactose pathway. Arabidopsis double mutants of VTC2/VTC5 are seedling lethal, which can be rescued by supplementation with L-galactose [PMID 17877701]. It demonstrates that the L-galactose pathway is a critical source of ascorbate, at least in Arabidopsis. The extended VTC2 cycle, includes an extra yet unidentified enzyme in comparison with the VTC2 cycle. The putative GDP-D-mannose 2"-epimerase catalyzes the reversible conversion of GDP-D-glucose to GDP-D-mannose. GDP-D-glucose, that can be formed by VTC2, strongly inhibits the GDP-D-mannose 3",5"-epimerase, another enzyme in the VTC2 cycle. Thus, the conversion of the "toxic" GDP-D-glucose by the extended VTC2 cycle puts the pathway in favor over the original VTC2 cycle (reviewed in [PMID 17950389]). In addition, the extended VTC2 cycle can make direct use of D-glucose-1-P which is derived from photosynthesis. The intermediate GDP-sugars in ascorbate biosynthesis are also substrates for cell wall polysaccharides and protein glycosylation. About this pathway: GDP-D-mannose 3",5"-epimerase converts GDP-D-mannose not only to GDP-L-galactose, an intermediate in the L-galactose pathway, but also to GDP-L-gulose. This finding prompted the proposal of the L-gulose pathway. Further more, feeding Arabidopsis cells with L-gulose or L-gulose-1,4-lactone increased ascorbate level. It again supports the existence of the L-gulose route [PMID 12954627]. The L-galactose dehydrogenase purified from pea was shown active with L-gulose, although the enzyme's substrate specificity with L-gulose (Km= 3.7 mM) was very low comparing with its preferred substrate L-galactose (Km= 0.43 mM) [PMID 12047629]. It remains to be determined whether it is has a biological role in the L-gulose pathway. L-gulose-1,4-lactone dehydrogenase activity was detected in potato tubers, in both the mitochondrial and cytosolic cell fractions [PMID 12954627].
